ModelSEED biochemistry: compounds

1-heptadecanoyl-2-tetradecanoyl-sn-glycero-3-phosphate (cpd41287): formula C34H65O8P, charge -2; SMILES CCCCCCCCCCCCCCCCC(=O)OC[C@H](COP(=O)([O-])[O-])OC(=O)CCCCCCCCCCCCC; InChIKey SILURWCVERGITL-JGCGQSQUSA-L; synonyms (2R)-3-(heptadecanoyloxy)-2-(tetradecanoyloxy)propyl phosphate; PA(17:0/14:0)(2-); ChEBI 84428; reaction: Myristoyl-CoA + 1-heptadecanoyl-sn-glycero-3-phosphate <=> CoA + 1-heptadecanoyl-2-tetradecanoyl-sn-glycero-3-phosphate (rxn51907)
1-heptadecanoyl-2-octadecanoyl-sn-glycero-3-phosphate (cpd41288): formula C38H73O8P, charge -2; SMILES CCCCCCCCCCCCCCCCCC(=O)O[C@H](COC(=O)CCCCCCCCCCCCCCCC)COP(=O)([O-])[O-]; InChIKey VEIHRUNGGHIRIO-PSXMRANNSA-L; synonyms (2R)-3-(heptadecanoyloxy)-2-(octadecanoyloxy)propyl phosphate; PA(17:0/18:0)(2-); ChEBI 84429; reaction: strcoa + 1-heptadecanoyl-sn-glycero-3-phosphate <=> CoA + 1-heptadecanoyl-2-octadecanoyl-sn-glycero-3-phosphate (rxn51908)
1-heptadecanoyl-2-hexadecanoyl-sn-glycero-3-phosphate (cpd41289): formula C36H69O8P, charge -2; SMILES CCCCCCCCCCCCCCCCC(=O)OC[C@H](COP(=O)([O-])[O-])OC(=O)CCCCCCCCCCCCCCC; InChIKey RWBVHFWDPWKJJF-UUWRZZSWSA-L; synonyms (2R)-3-(heptadecanoyloxy)-2-(hexadecanoyloxy)propyl phosphate; PA(17:0/16:0)(2-); ChEBI 84430; reaction: Palmitoyl-CoA + 1-heptadecanoyl-sn-glycero-3-phosphate <=> CoA + 1-heptadecanoyl-2-hexadecanoyl-sn-glycero-3-phosphate (rxn51909)
N-acyl-heptadecasphing-4-enine (cpd41290): formula C18H34NO3R, charge 0; SMILES *C(=O)N[C@@H](CO)[C@H](O)/C=C/CCCCCCCCCCCC; synonyms N-acylheptadecasphing-4-enine; ChEBI 84445; reaction: C26-CoA + heptadecasphing-4-enine <=> CoA + H+ + N-acyl-heptadecasphing-4-enine (rxn51913)
1-heptadecanoyl-2-(5Z,8Z,11Z,14Z-eicosatetraenoyl)-sn-glycero-3-phosphoserine (cpd41291): formula C43H75NO10P, charge -1; SMILES CCCCC/C=C\C/C=C\C/C=C\C/C=C\CCCC(=O)O[C@H](COC(=O)CCCCCCCCCCCCCCCC)COP(=O)([O-])OC[C@H]([NH3+])C(=O)[O-]; InChIKey OKKIXHFYXNFPCT-XPFGEJOWSA-M; synonyms (2S,8R,14Z,17Z,20Z,23Z)-2-azaniumyl-8-[(heptadecanoyloxy)methyl]-5-oxido-5,10-dioxo-4,6,9-trioxa-5lambda(5)-phosphanonacosa-14,17,20,23-tetraen-1-oate; 1-heptadecanoyl-2-(5Z,8Z,11Z,14Z)-eicosatetraenoyl-sn-glycero-3-phosphoserine(1-); 1-heptadecanoyl-2-(5Z,8Z,11Z,14Z)-icosatetraenoyl-sn-glycero-3-phosphoserine(1-); ChEBI 84461; reaction: H2O + 1-heptadecanoyl-2-(5Z,8Z,11Z,14Z-eicosatetraenoyl)-sn-glycero-3-phosphoserine => H+ + Arachidonate + 1-heptadecanoyl-sn-glycero-3-phosphoserine (rxn51928)
1-heptadecanoyl-sn-glycero-3-phosphoserine (cpd41292): formula C23H45NO9P, charge -1; SMILES CCCCCCCCCCCCCCCCC(=O)OC[C@@H](O)COP(=O)([O-])OC[C@H]([NH3+])C(=O)[O-]; InChIKey RBXXJOPBVLMRSZ-RTWAWAEBSA-M; synonyms (2S,8R)-2-azaniumyl-8-hydroxy-5-oxido-5,11-dioxo-4,6,10-trioxa-5lambda(5)-phosphaheptacosan-1-oate; ChEBI 84462; reaction: H2O + 1-heptadecanoyl-2-(5Z,8Z,11Z,14Z-eicosatetraenoyl)-sn-glycero-3-phosphoserine => H+ + Arachidonate + 1-heptadecanoyl-sn-glycero-3-phosphoserine (rxn51928)
1-heptadecanoyl-2-(5Z,8Z,11Z,14Z-eicosatetraenoyl)-sn-glycero-3-phosphocholine (cpd41295): formula C45H82NO8P, charge 0; SMILES CCCCC/C=C\C/C=C\C/C=C\C/C=C\CCCC(=O)O[C@H](COC(=O)CCCCCCCCCCCCCCCC)COP(=O)([O-])OCC[N+](C)(C)C; InChIKey MHUZXLUKTLNHIX-GUNPMBPGSA-N; synonyms (2R)-3-(heptadecanoyloxy)-2-{[(5Z,8Z,11Z,14Z)-icosa-5,8,11,14-tetraenoyl]oxy}propyl 2-(trimethylazaniumyl)ethyl phosphate; 1-heptadecanoyl-2-(5Z,8Z,11Z,14Z-icosatetraenoyl)-sn-glycero-3-phosphocholine; PC(17:0/20:4(5Z,8Z,11Z,14Z)); PC(17:0/20:4); ChEBI 84470; reaction: H2O + 1-heptadecanoyl-2-(5Z,8Z,11Z,14Z-eicosatetraenoyl)-sn-glycero-3-phosphocholine => H+ + Arachidonate + 1-17:0-2-lysophosphatidylcholine (rxn51933)
1-hexadecanoyl-2-(9Z-octadecenoyl)-sn-glycero-3-phospho-glycerol (cpd41296): formula C40H76O10P, charge -1; SMILES CCCCCCCC/C=C\CCCCCCCC(=O)O[C@H](COC(=O)CCCCCCCCCCCCCCC)COP(=O)([O-])OCC(O)CO; InChIKey PAZGBAOHGQRCBP-DDDNOICHSA-M; synonyms 2,3-dihydroxypropyl (2R)-3-(hexadecanoyloxy)-2-{[(9Z)-octadec-9-enoyl]oxy}propyl phosphate; ChEBI 84472; reaction: H2O + 1-hexadecanoyl-2-(9Z-octadecenoyl)-sn-glycero-3-phospho-glycerol => H+ + Oleate + 1-hexadecanoyl-sn-glycero-3-phospho-glycerol (rxn51934)
1-hexadecanoyl-sn-glycero-3-phospho-glycerol (cpd41297): formula C22H44O9P, charge -1; SMILES CCCCCCCCCCCCCCCC(=O)OC[C@@H](O)COP(=O)([O-])OCC(O)CO; InChIKey BVJSKAUUFXBDOB-BPGUCPLFSA-M; synonyms 1-hexadecanoyl-sn-glycero-3-phosphoglycerol(1-); 2,3-dihydroxypropyl (2R)-3-(hexadecanoyloxy)-2-hydroxypropyl phosphate; PG(16:0/0:0); ChEBI 84475; reaction: H2O + 1-hexadecanoyl-2-(9Z-octadecenoyl)-sn-glycero-3-phospho-glycerol => H+ + Oleate + 1-hexadecanoyl-sn-glycero-3-phospho-glycerol (rxn51934)
2-(acylamino)ethyl fatty acid (cpd41298): formula C4H5NO3R2, charge 0; SMILES *C(=O)NCCOC(*)=O; synonyms N,O-diacyl-2-aminoethanol; ChEBI 84481; reaction: N-(Long-chain-acyl)ethanolamine + a 1,2-diacyl-sn-glycero-3-phosphocholine <=> a monoacyl-sn-glycero-3-phosphocholine + 2-(acylamino)ethyl fatty acid (rxn51927)
1-heptadecanoyl-2-(5Z,8Z,11Z,14Z-eicosatetraenoyl)-sn-glycero-3-phosphoethanolamine (cpd41300): formula C42H76NO8P, charge 0; SMILES CCCCC/C=C\C/C=C\C/C=C\C/C=C\CCCC(=O)O[C@H](COC(=O)CCCCCCCCCCCCCCCC)COP(=O)([O-])OCC[NH3+]; InChIKey PWFGSGJBCRORHV-DVHMRFIGSA-N; synonyms 1-heptadecanoyl-2-(5Z,8Z,11Z,14Z)-eicosatetraenoyl-sn-glycero-3-phosphoethanolamine zwitterion; 1-heptadecanoyl-2-(5Z,8Z,11Z,14Z)-icosatetraenoyl-sn-glycero-3-phosphoethanolamine zwitterion; 2-azaniumylethyl (2R)-3-(heptadecanoyloxy)-2-{[(5Z,8Z,11Z,14Z)-icosa-5,8,11,14-tetraenoyl]oxy}propyl phosphate; PE(17:0/20:4(5Z,8Z,11Z,14Z)); ChEBI 84489; reaction: H2O + 1-heptadecanoyl-2-(5Z,8Z,11Z,14Z-eicosatetraenoyl)-sn-glycero-3-phosphoethanolamine => H+ + Arachidonate + 1-heptadecanoyl-sn-glycero-3-phosphoethanolamine (rxn51938)
1-heptadecanoyl-sn-glycero-3-phosphoethanolamine (cpd41301): formula C22H46NO7P, charge 0; SMILES CCCCCCCCCCCCCCCCC(=O)OC[C@@H](O)COP(=O)([O-])OCC[NH3+]; InChIKey RVNBVQKDPQVSOY-OAQYLSRUSA-N; synonyms 2-azaniumylethyl (2R)-3-(heptadecanoyloxy)-2-hydroxypropyl phosphate; PE(17:0/0:0); lysophosphatidylethanolamine zwitterion 17:0; ChEBI 84490; reaction: H2O + 1-heptadecanoyl-2-(5Z,8Z,11Z,14Z-eicosatetraenoyl)-sn-glycero-3-phosphoethanolamine => H+ + Arachidonate + 1-heptadecanoyl-sn-glycero-3-phosphoethanolamine (rxn51938)
an (omega-1)-hydroxy fatty acid (cpd41303): formula C3H6O3R, charge 0; SMILES CC(O)*C(=O)O; synonyms (omega-1)-hydroxy fatty acid anion; ChEBI 84497; reaction: O2 + an (omega-1)-ethyl fatty acid + reduced [NADPH--hemoprotein reductase] <=> H2O + H+ + an (omega-1)-hydroxy fatty acid + oxidized [NADPH--hemoprotein reductase] (rxn51940)
sn-glycero-3-phospho-(1'-rac-glycerol) (cpd41304): formula C6H14O8P, charge -1; SMILES O=P([O-])(OCC(O)CO)OC[C@H](O)CO; InChIKey LLCSXHMJULHSJN-LWOQYNTDSA-M; synonyms (2R)-2,3-dihydroxypropyl 2,3-dihydroxypropyl phosphate; ChEBI 84515; reaction: H2O + sn-glycero-3-phospho-(1'-rac-glycerol) => H+ + Glycerol-3-phosphate + Glycerol (rxn49914)
2,3-saturated fatty aldehyde (cpd41305): formula C3H5OR, charge 0; SMILES *CCC=O; ChEBI 84587; reaction: NADP + 2,3-saturated fatty aldehyde <=> NADPH + H+ + Alk-2-enals (rxn51971)
mitomycin A (cpd41306): formula C16H19N3O6, charge 0; SMILES C=c1c(O)c2c(c(O)c1OC)=C(COC(N)=O)[C@@]1(OC)[C@H]3N[C@H]3CN21; InChIKey MWBWMZNDNNJEGN-OCDRQSPJSA-N; synonyms (1aS,8aR,8bS)-8-[(carbamoyloxy)methyl]-6,8a-dimethoxy-5-methyl-4,7-dioxo-1,1a,2,4,7,8,8a,8b-octahydroazireno[2',3':3,4]pyrrolo[1,2-a]indol-8-ide; ChEBI 84589; reaction: S-Adenosyl-L-methionine + H+ + 6-demethylmitomycin A <=> S-Adenosyl-homocysteine + mitomycin A (rxn52024)
mitomycin B (cpd41307): formula C16H19N3O6, charge 0; SMILES C=c1c(O)c2c(c(O)c1OC)=C(COC(N)=O)[C@@]1(O)[C@@H]3[C@H](CN21)N3C; InChIKey QQUIFRLDTFSWPH-LREIXMIKSA-N; synonyms (1aS,8aR,8bS)-8-[(carbamoyloxy)methyl]-8a-hydroxy-6-methoxy-1,5-dimethyl-4,7-dioxo-1,1a,2,4,7,8,8a,8b-octahydroazireno[2',3':3,4]pyrrolo[1,2-a]indol-8-ide; ChEBI 84590; reaction: S-Adenosyl-L-methionine + H+ + 6-demethylmitomycin B <=> S-Adenosyl-homocysteine + mitomycin B (rxn52023)
O-eicosanoyl-(R)-carnitine (cpd41308): formula C27H53NO4, charge 0; SMILES CCCCCCCCCCCCCCCCCCCC(=O)O[C@H](CC(=O)[O-])C[N+](C)(C)C; InChIKey SVJLJQBGUITFLI-RUZDIDTESA-N; synonyms (3R)-3-(icosanoyloxy)-4-(trimethylazaniumyl)butanoate; (R)-arachidoylcarnitine; (R)-eicosanoylcarnitine; O-arachidoyl-L-carnitine; O-eicosanoyl-L-carnitine; O-icosanoyl-L-carnitine; ChEBI 84645; reaction: Carnitine + Icosanoyl-CoA <=> CoA + O-eicosanoyl-(R)-carnitine (rxn51976)
O-(9Z)-tetradecenoyl-(R)-carnitine (cpd41309): formula C21H39NO4, charge 0; SMILES CCCC/C=C\CCCCCCCC(=O)O[C@H](CC(=O)[O-])C[N+](C)(C)C; InChIKey ABVVZYXTZLEOHP-OLHLWXQYSA-N; synonyms (3R)-3-{[(9Z)-tetradec-9-enoyl]oxy}-4-(trimethylazaniumyl)butanoate; (9Z)-tetradecenoyl-L-carnitine; (9Z)-tetradecenoylcarnitine; (R)-[(9Z)-tetradecenoyl]-L-carnitine; (R)-[(Z)-myristoleoyl]-L-carnitine; (Z)-myristoleoyl-L-carnitine; (Z)-myristoleoylcarnitine; O-[(Z)-myristoleoyl]-L-carnitine; ChEBI 84647; reaction: Carnitine + (9Z)-tetradecenoyl-CoA <=> CoA + O-(9Z)-tetradecenoyl-(R)-carnitine (rxn51977)
O-(5Z)-tetradecenoyl-(R)-carnitine (cpd41310): formula C21H39NO4, charge 0; SMILES CCCCCCCC/C=C\CCCC(=O)O[C@H](CC(=O)[O-])C[N+](C)(C)C; InChIKey NNCBVXBBLABOCB-SYGIOELKSA-N; synonyms (3R)-3-{[(5Z)-tetradec-5-enoyl]oxy}-4-(trimethylazaniumyl)butanoate; (5Z)-tetradecenoyl-L-carnitine; (R)-[(5Z)-tetradecenoyl]carnitine; cis-5-tetradecenoylcarnitine; ChEBI 84649; reaction: Carnitine + (5Z)-tetradec-5-enoyl-CoA <=> CoA + O-(5Z)-tetradecenoyl-(R)-carnitine (rxn51978)
O-4,8-dimethylnonanoyl-(R)-carnitine (cpd41311): formula C18H35NO4, charge 0; SMILES CC(C)CCCC(C)CCC(=O)O[C@H](CC(=O)[O-])C[N+](C)(C)C; InChIKey DDTDJDZHDFMZED-OEMAIJDKSA-N; synonyms (3R)-3-[(4,8-dimethylnonanoyl)oxy]-4-(trimethylazaniumyl)butanoate; 4,8-dimethylnonanoyl-L-carnitine; ChEBI 84654; reaction: Carnitine + 4,8-dimethylnonanoyl-CoA <=> CoA + O-4,8-dimethylnonanoyl-(R)-carnitine (rxn51980)
1,2-diacyl-sn-glycero-3-phosphoethanol (cpd41312): formula C7H10O8PR2, charge -1; SMILES *C(=O)OC[C@H](COP(=O)([O-])OCC)OC(*)=O; ChEBI 84672; reaction: Ethanol + a 1,2-diacyl-sn-glycero-3-phosphocholine <=> Choline + 1,2-diacyl-sn-glycero-3-phosphoethanol (rxn51982)
N-(13Z-docosenoyl)-sphing-4-enine (cpd41313): formula C40H77NO3, charge 0; SMILES CCCCCCCC/C=C\CCCCCCCCCCCC(=O)N[C@@H](CO)[C@H](O)/C=C/CCCCCCCCCCCCC; InChIKey YHMJTZZWEXBHQK-MUDOESHNSA-N; synonyms (13Z)-N-[(2S,3R,4E)-1,3-dihydroxyoctadec-4-en-2-yl]docos-13-enamide; Cer(d18:1/22:1(13Z)); ChEBI 84701; reaction: Sphingoid + Docosenoyl-CoA <=> CoA + H+ + N-(13Z-docosenoyl)-sphing-4-enine (rxn55589)
beta-D-galactosyl-(1<->1')-N-octadecanoylsphing-4-enine (cpd41316): formula C42H81NO8, charge 0; SMILES CCCCCCCCCCCCC/C=C/[C@@H](O)[C@H](CO[C@@H]1O[C@H](CO)[C@H](O)[C@H](O)[C@H]1O)NC(=O)CCCCCCCCCCCCCCCCC; InChIKey YMYQEDCYNANIPI-NMJNODIHSA-N; synonyms GalCer(d18:1/18:0); Galbeta-Cer(d18:1/18:0); N-[(2S,3R,4E)-1-(beta-D-galactopyranosyloxy)-3-hydroxyoctadec-4-en-2-yl]octadecanamide; beta-D-galactosyl-N-stearoylsphingosine; ChEBI 84720; reaction: H2O + beta-D-galactosyl-(1<->1')-N-octadecanoylsphing-4-enine <=> Galactose + N-octadecanoylsphing-4-enine (rxn54639)